L-threonine biosynthesis in Stutzerimonas stutzeri (strain A1501) (Pseudomonas stutzeri)

Class: Amino-acid biosynthesis

Sub-pathway: L-threonine from L-aspartate
Step 1 of 5: Aspartate kinase Ask_LysC, gene lysC (PST_1370), UniProt A4VJB4, EC 2.7.2.4
  L-aspartate + ATP = 4-phospho-L-aspartate + ADP [RHEA:23776] PMID:21725014
  Regulation: Allosterically and strongly feedback inhibited by tryptophan. Addition of lysine alone slightly enhances activity. The simultaneous addition of lysine and tryptophan leads to very strong feedback inhibition of the enzyme. The feedback control by tryptophan is reduced in the presence of the compatible solutes hydroxyectoine or ectoine.
  Location: Cytoplasm
